Kinetic measurements of one enzymatic reaction
Escherichia coli: dihydrolipoyl dehydrogenase (EC 1.8.1.4), lpdA (P0A9P0). Source: Creation of an NADP-dependent pyruvate dehydrogenase multienzyme complex by protein engineering (PMID 8457541).
  - forward direction; concentration(NADP+) 2e-05 to 0.001 M, Km(NADP+) 9.76e-06 M, kcat/Km(NADP+) 5.82e+06 M^-1 s^-1, kcat 56.8 s^-1, concentration(Dihydrolipoamide) 0.0001 M
  - forward direction; concentration(Dihydrolipoamide) 0.0001 M, kcat/Km(NADP+) 1.58e+06 M^-1 s^-1, kcat 95.2 s^-1, Km(NADP+) 6.01e-05 M, concentration(NADP+) 2e-05 to 0.001 M

Reaction: NADP+ + Dihydrolipoamide <-> H+ + NADPH + Lipoamide (SABIO-RK)
MetaNetX Reaction: MNXR121600
MetaCyc Reaction: RXN-18329